ARHGAP4 (Rho GTPase activating protein 4)
Signalling relations curated in SPIKE. Organism: Homo sapiens.

- Member of: RhoGAPs (family)